Organism: Homo sapiens
Source: CollecTRI2
Regulator class: DNA-binding transcription factor
Content: signed links from curated resources and from text mining of abstracts (ExTRI2); counts in brackets are statements of an increase or a decrease

Activated targets (24):
- CCR2 (C-C motif chemokine receptor 2): ExTRI2; PMID 22472631
- NEUROD1 (neuronal differentiation 1): ExTRI2, GEREDB (3 up, 1 down); PMID 20661473, 19578021, 16678150, 9828092, 26203155, 29033307, 34131657, 23754760
- AHR (aryl hydrocarbon receptor): ExTRI2; PMID 38167866
- PKM (pyruvate kinase M1/2): NTNU Curated; PMID 17259180
- HES5 (hes family bHLH transcription factor 5): ExTRI2; PMID 30201687
- CEND1 (cell cycle exit and neuronal differentiation 1): ExTRI2; PMID 16181419
- BARHL1 (BarH like homeobox 1): ExTRI2; PMID 26209643
- NTRK1 (neurotrophic receptor tyrosine kinase 1): ExTRI2; PMID 26581770
- SEMA3A (semaphorin 3A): ExTRI2; PMID 29656374
- CDK2 (cyclin dependent kinase 2): ExTRI2; PMID 29033307
- OTX2 (orthodenticle homeobox 2): ExTRI2; PMID 17522332
- NEO1 (neogenin 1): ExTRI2 (2 up, 0 down); PMID 22512716
- DCC (DCC netrin 1 receptor): ExTRI2 (2 up, 0 down); PMID 22512716
- POU4F3 (POU class 4 homeobox 3): ExTRI2; PMID 26209643
- DLL1 (delta like canonical Notch ligand 1): ExTRI2, Pavlidis2021 (2 up, 0 down); PMID 17141158, 30201687
- NEUROD2 (neuronal differentiation 2): ExTRI2, SIGNOR, GEREDB (4 up, 0 down); PMID 10814830, 14697366
- PRPH (peripherin): ExTRI2; PMID 26581770
- OTX1 (orthodenticle homeobox 1): ExTRI2; PMID 15084464
- LGR5 (leucine rich repeat containing G protein-coupled receptor 5): ExTRI2, NTNU Curated (3 up, 0 down); PMID 19813087
- PROK2 (prokineticin 2): ExTRI2, GEREDB (2 up, 0 down); PMID 17259180
- BMP4 (bone morphogenetic protein 4): ExTRI2; PMID 15084464
- NTN1 (netrin 1): ExTRI2; PMID 22512716
- TH (tyrosine hydroxylase): GEREDB; PMID 16549779
- BTBD6 (BTB domain containing 6): GEREDB; PMID 20080956

Repressed targets (10):
- FEZF2 (FEZ family zinc finger 2): ExTRI2; PMID 30201687
- SOX2 (SRY-box transcription factor 2): NTNU Curated; PMID 23447599
- CHRD (chordin): GEREDB; PMID 12975341
- UNCX (UNC homeobox): ExTRI2; PMID 20692344
- VSX2 (visual system homeobox 2): GEREDB; PMID 19578021
- ATOH1 (atonal bHLH transcription factor 1): ExTRI2, GEREDB; PMID 20661473, 33919542, 34131657
- POU4F1 (POU class 4 homeobox 1): ExTRI2; PMID 26164566
- NEUROD6 (neuronal differentiation 6): ExTRI2; PMID 30201687
- ASCL1 (achaete-scute family bHLH transcription factor 1): ExTRI2, GEREDB (1 up, 1 down); PMID 16766700
- RUNX2 (RUNX family transcription factor 2): ExTRI2 (0 up, 2 down); PMID 35743149, 9223505

Targets with no sign in the literature, given a positive sign by the database's default rules (7):
- BIRC5 (baculoviral IAP repeat containing 5): ExTRI2; PMID 22229247
- ST18 (ST18 C2H2C-type zinc finger transcription factor): ExTRI2; PMID 21540077
- NEUROG2 (neurogenin 2): GEREDB; PMID 19578021
- CALCA (calcitonin related polypeptide alpha): ExTRI2; PMID 16446142
- SLC17A6 (solute carrier family 17 member 6): ExTRI2; PMID 18617687
- PCSK6 (proprotein convertase subtilisin/kexin type 6): ExTRI2, NTNU Curated; PMID 11736660
- MITF (melanocyte inducing transcription factor): ExTRI2; PMID 37047130

Regulator: NEUROG1 (neurogenin 1)
